Reaction: S-(hydroxymethyl)mycothiol:NAD+ oxidoreductase
KEGG reaction R10301

Equation:
S-(Hydroxymethyl)mycothiol + NAD+ + H2O <=> Formate + Mycothiol + NADH + H+

Compounds:
* H2O (C00001, H2O)
* NAD+ (C00003, C21H28N7O14P2)
* NADH (C00004, C21H29N7O14P2)
* Formate (C00058, CH2O2)
* H+ (C00080, H)
* Mycothiol (C06717, C17H30N2O12S)
* S-(Hydroxymethyl)mycothiol (C18235, C18H32N2O13S)

Substrate-product pairs:
* NAD+ / NADH (RC00001)
* Mycothiol / S-(Hydroxymethyl)mycothiol (RC00069)

Enzymes:
* 1.2.1.67 vanillin dehydrogenase (EC 1.1.1.306)

Orthologs:
* S-(hydroxymethyl)mycothiol dehydrogenase (K00153)

Comment:
* two-step reaction
